Rpe65 (MGI:MGI:98001)
GO-CAM causal activity model. Organism: Mus musculus.

Annotated activities:
- Rpe65 acts causally upstream of or within visual perception [PMID 11897783]
- Rpe65 acts causally upstream of or within cellular response to electrical stimulus (occurs in photoreceptor cell) [PMID 21052544]
- Rpe65 acts causally upstream of or within retina development in camera-type eye [PMID 21052544]
- Rpe65 acts causally upstream of or within regulation of gene expression (input Rho) [PMID 11897783]
- Rpe65 acts causally upstream of or within retinal metabolic process [PMID 11897783]
- Rpe65 acts causally upstream of or within retina morphogenesis in camera-type eye [PMID 21052544]
- Rpe65 acts causally upstream of or within insulin receptor signaling pathway [PMID 17272282]
- Rpe65 acts involved in retinal isomerization [PMID 18195010]